MNXR169355: reaction in the MetaNetX namespace

Reaction: alpha-L-fucose + a neolactoside nLc4Cer(d18:0) = a neolactoside IV(2)-alpha-Fuc-nLc4Cer(d18:0) + H2O
Not balanced or not checked.

The same reaction in each source database:
- Rhea 49308: a neolactoside IV(2)-alpha-Fuc-nLc4Cer(d18:0) + H2O = a neolactoside nLc4Cer(d18:0) + L-fucose
